Automatic matches of the figure's words to Homo sapiens gene names (unchecked): ICE2, ARCN1

Caption: Example of concordant pathway between COPD and IPF. The extracellular matrix organization pathway, one of the COPD-up pathways highly ranked by NetPathScore according to its network overlap with the IPF up-regulated module. Green and gray nodes represent the pathway genes and their first neighbors, respectively. The purple nodes represent the IPF disease module, with the darker and lighter shades of purple indicating the up- and down-regulated portions of the module.
Paper: Exploring the cross-phenotype network region of disease modules reveals concordant and discordant pathways between chronic obstructive pulmonary disease and idiopathic pulmonary fibrosis. Arda Halu, et al. Hum Mol Genet. 2019 Jul 15;28(14):2352-2364. PMC6606854, F5
Pathway figure: Example of concordant pathway between COPD and IPF
